MNXR149862: N-benzylformamide amidohydrolase

Reaction: N-benzylformamide + H2O = benzylamine + formate
Mass and charge balanced.
Compounds:
- N-benzylformamide (MNXM3065; chebi:41117), C8H9NO, charge 0, SMILES O=CNCC1=CC=CC=C1
- H2O (WATER; mnx:WATER), H2O, charge 0, SMILES [H]O[H]
- benzylamine (MNXM3542; chebi:225238), C7H10N, charge 1, SMILES [NH3+]CC1=CC=CC=C1
- formate (MNXM39; chebi:15740), CHO2, charge -1, SMILES [H]C(=O)[O-]
EC numbers: 3.5.1.91 (N-substituted formamide deformylase)

The same reaction in each source database:
- KEGG R07303 (N-benzylformamide amidohydrolase): N-Benzylformamide + H2O <=> Formate + Benzylamine
- MetaCyc 3.5.1.91-RXN: N-benzylformamide + H2O => formate + benzylamine
- Rhea 12096: N-benzylformamide + H2O = benzylamine + formate
- ModelSEED rxn05055 (N-benzylformamide amidohydrolase; N-substituted formamide deformylase; NfdA; R07303): H2O + N-Benzylformamide = Formate + Benzylamine
